PCNP: innate immunity interactions
Curated in InnateDB. Organism: Homo sapiens.

- BMI1 physically associates with PCNP (physical association). coimmunoprecipitation, epithelial cell, prostate gland, PMID 24457600